Pgap6
Organism: Mus musculus
Protein name: Post-GPI attachment to proteins factor 6

Ligands in cell-cell communication lists:
1. Ly6g5c (Lymphocyte antigen 6 complex locus protein G5c): listed by OmniPath ligrecextra, Skelly 2018